Organism: Rattus norvegicus
Source: CORUM 5.0

Subunits:
1. Cacna1s
2. Dysf

Complex: Dysferlin-Dhpr complex